C1x-C2x:*-*:C2y+C8y-C2y+C8y; C1z-C2y:O1a-*:C1a+C2y+O2x-C1a+C2y+O2x
KEGG reaction class RC02485 (atom-type changes at the reaction centre, the different atoms and the matched atoms)

[Substrate-product pairs]
(S)-DNPA / (S)-Hemiketal

[Reactions]
(S)-Hemiketal <=> (S)-DNPA + H2O (R09308)

[Pathways]
Biosynthesis of type II polyketide products (rn01057)
Metabolic pathways (rn01100)
Biosynthesis of secondary metabolites (rn01110)

[Orthologs]
ketoreductase RED1 [EC:1.1.1.-] (K05556)
actinorhodin biosynthesis protein ActVIA (K14626)
dehydratase [EC:4.2.1.-] (K14627)
